Pathway: AMP biosynthesis via de novo pathway
Organism: Gallus gallus (Chicken)

Class: Purine metabolism

Sub-pathway: AMP from IMP
Step 1 of 2: Adenylosuccinate synthetase isozyme 2, gene ADSS2, UniProt Q5ZJL5, EC 6.3.4.4
  IMP + L-aspartate + GTP = N(6)-(1,2-dicarboxyethyl)-AMP + GDP + phosphate + 2 H(+) [RHEA:15753]
  Cofactors: Mg(2+)
  Regulation: Inhibited competitively by AMP and IMP and non-competitively by fructose 1,6-bisphosphate.
  Location: Cytoplasm. Mitochondrion
  Evidence for the pathway: by sequence model
Step 2 of 2: Adenylosuccinate lyase, gene ADSL, UniProt P21265, EC 4.3.2.2
  N(6)-(1,2-dicarboxyethyl)-AMP = fumarate + AMP [RHEA:16853]
  (2S)-2-[5-amino-1-(5-phospho-beta-D-ribosyl)imidazole-4-carboxamido]succinate = 5-amino-1-(5-phospho-beta-D-ribosyl)imidazole-4-carboxamide + fumarate [RHEA:23920]
